Caption: Potential target proteins of FLD regulating NAFLD on the predicted pathways (the pink nodes are potential target proteins of FLD, and the green nodes are relevant targets in the pathway).
Paper: Action Mechanism Underlying Improvement Effect of Fuzi Lizhong Decoction on Nonalcoholic Fatty Liver Disease: A Study Based on Network Pharmacology and Molecular Docking. Zheng Luo, et al. Evid Based Complement Alternat Med. 2022;2022:1670014. PMC8794673, F9
Pathway figure: Action Mechanism Underlying Improvement Effect of Fuzi Lizhong Decoction on Nonalcoholic Fatty Liver Disease: A Study Based on Network Pharmacology and Molecular Docking
